Pathway figure: PPCM as a hormonal and vascular disease: The peripartum period causes secretion of hormones from the pituitary (e.g., prolactin (PRL)) and placenta (e.g., sFlt1)
Paper: Molecular mechanisms of peripartum cardiomyopathy: A vascular/hormonal hypothesis. Natalie A. Bello, et al. Trends Cardiovasc Med. ;25(6):499-504. PMC4797326, F1
Possible Homo sapiens genes, matched automatically to the figure's text: PRL, VEGFC, VEGFB, VEGFD, PGF, VEGFA

Caption: PPCM as a hormonal and vascular disease: The peripartum period causes secretion of hormones from the pituitary (e.g., prolactin (PRL)) and placenta (e.g., sFlt1). PRL is converted to 16-kD Vasoinhibin by CathepsinD (CathD) secreted from cardiomyocytes. Vasoinhibin then both triggers endothelial cell (EC) apoptosis and the secretion from ECs of miRNA146a encapsulated in exosomes. These exosomes are internalized by cardiomyocytes, where miRNA146s targets the ErbB4 pathway and others, causing dysfunction and apoptosis. At the same time, sFlt1 binds to and inhibits VEGF signaling, leading to EC dysfunction and apoptosis. Ultimately, dwindling vascular support leads to metabolic insufficiency in cardiomyocytes and cardiomyopathy.
